Pathway figure: Utilizing the Hippo pathway as a therapeutic target for combating endocrine-resistant breast cancer
Paper: Utilizing the Hippo pathway as a therapeutic target for combating endocrine-resistant breast cancer. Jing Chen, et al. Cancer Cell Int. 2021;21:306. PMC8194146, F4
Possible Homo sapiens genes, matched automatically to the figure's text: ZNF367, USP9X, ZEB1, MST1, LATS1, LATS2, CRABP2

Caption: Illustration of the roles of the Hippo pathway in ER + breast cancer. Overexpression of ZNF367 facilitates metastasis and activates Hippo/YAP signaling by inhibiting LATS []. Overexpression of USP9X stimulates cell proliferation by deubiquitinating and stabilizing YAP1 []. NE and EPI suppress breast cancer via rapid phosphorylation and cytoplasmic retention of YAP []. ZEB1, a transcriptional activator, interacts with YAP1 and promotes transcription []. The interaction of LATS1 and CRABP2 inhibits the ubiquitination of LATS1 to suppress cell invasion []. The STARD13-correlated ceRNA network regulates TAZ distribution, and it can inhibit the stem cell character of breast cancer through upregulation of LATS1/2 []
